iECP_1309: Glycerophospholipid Metabolism (part 1 of 2)
Organism: Escherichia coli 536
246 reactions and 24 genes.

reaction | equation | compartment | EC | gene rule | PMID
Acyl-(acyl carrier protein):phosphate acyltransferase (C18:1) | H+ + Cis-octadec-11-enoyl-[acyl-carrier protein] (n-C18:1) + Phosphate → Acyl carrier protein + Octadecanoyl-phosphate (n-C18:1) | cytosol | - | ECP_1086 and ECP_1082 | -
Acyl-phosphate:glycerol-3-phosphate acyltransferase (C18:1) | Glycerol 3-phosphate + Octadecanoyl-phosphate (n-C18:1) → 1-octadec-11-enoyl-sn-glycerol 3-phosphate + H+ + Phosphate | cytosol | - | ECP_3149 | -
1-octadec-7-enoyl-sn-glycerol 3-phosphate O-acyltransferase (n-C18:1) | 1-octadec-11-enoyl-sn-glycerol 3-phosphate + Cis-octadec-11-enoyl-[acyl-carrier protein] (n-C18:1) → Acyl carrier protein + 1,2-dioctadec-11-enoyl-sn-glycerol 3-phosphate | cytosol | 2.3.1.51 | ECP_3107 | -
CDP-diacylglycerol synthetase (n-C18:1) | CTP + H+ + 1,2-dioctadec-11-enoyl-sn-glycerol 3-phosphate → CDP-1,2-dioctadec-11-enoylglycerol + Diphosphate | cytosol | 2.7.7.41 | ECP_0183 | -
CDP-Diacylglycerol pyrophostatase (n-C18:1) | CDP-1,2-dioctadec-11-enoylglycerol + H2O → CMP + 2 H+ + 1,2-dioctadec-11-enoyl-sn-glycerol 3-phosphate | cytosol | 3.6.1.26 | ECP_4127 | -
Phosphatidate phosphatase (n-C18:1) | H2O + 1,2-dioctadec-11-enoyl-sn-glycerol 3-phosphate → 1,2-Diacyl-sn-glycerol (dioctadec-11-enoyl, n-C18:1) + Phosphate | cytosol | - | ECP_1331 | -
Diacylglycerol kinase (n-C18:1) | 1,2-Diacyl-sn-glycerol (dioctadec-11-enoyl, n-C18:1) + ATP → ADP + H+ + 1,2-dioctadec-11-enoyl-sn-glycerol 3-phosphate | cytosol | - | ECP_4260 | -
Phosphatidylglycerol synthase (n-C18:1) | CDP-1,2-dioctadec-11-enoylglycerol + Glycerol 3-phosphate → CMP + H+ + Phosphatidylglycerophosphate (dioctadec-11-enoyl, n-C18:1) | cytosol | 2.7.8.5 | ECP_1852 | -
Phosphatidylglycerol phosphate phosphatase (n-C18:1) | H2O + Phosphatidylglycerophosphate (dioctadec-11-enoyl, n-C18:1) → Phosphatidylglycerol (dioctadec-11-enoyl, n-C18:1) + Phosphate | cytosol | 3.1.3.27 | ECP_1331 or ECP_0477 | -
Cyclopropane fatty acid synthase (Phosphatidylglycerol, n-C18:0) | 2 S-Adenosyl-L-methionine + Phosphatidylglycerol (dioctadec-11-enoyl, n-C18:1) → 2 S-Adenosyl-L-homocysteine + Cyclopropane phosphatidylglycerol (dioctadec-11,12-cyclo-anoyl, n-C18:0 cyclo) + 2 H+ | cytosol | 2.1.1.79 | ECP_1608 | -
Lysophospholipase L2 (acyltransferase, 2-acyl-glycerophosphoethanolamine, n-C18:1) | 2-Acyl-sn-glycero-3-phosphoethanolamine (n-C18:1) + Phosphatidylglycerol (dioctadec-11-enoyl, n-C18:1) → Acyl phosphatidylglycerol (n-C18:1) + Sn-Glycero-3-phosphoethanolamine | cytosol | - | ECP_4019 | -
Glycerophosphodiester phosphodiesterase (Glycerophosphoethanolamine) | Sn-Glycero-3-phosphoethanolamine + H2O → Ethanolamine + Glycerol 3-phosphate + H+ | cytosol | 3.1.4.46, 3.1.4.2 | ECP_3542 | -
Acyl-phosphate:glycerol-3-phosphate acyltransferase (C12:0) | Dodecanoly-phosphate (n-C12:0) + Glycerol 3-phosphate → 1-dodecanoyl-sn-glycerol 3-phosphate + H+ + Phosphate | cytosol | - | ECP_3149 | -
1-tetradecanoyl-sn-glycerol 3-phosphate O-acyltransferase (n-C12:0) | 1-dodecanoyl-sn-glycerol 3-phosphate + Dodecanoyl-ACP (n-C12:0ACP) → Acyl carrier protein + 1,2-didodecanoyl-sn-glycerol 3-phosphate | cytosol | 2.3.1.51 | ECP_3107 | -
CDP-diacylglycerol synthetase (n-C12:0) | CTP + H+ + 1,2-didodecanoyl-sn-glycerol 3-phosphate → CDP-1,2-didodecanoylglycerol + Diphosphate | cytosol | 2.7.7.41 | ECP_0183 | -
CDP-Diacylglycerol pyrophostatase (n-C12:0) | CDP-1,2-didodecanoylglycerol + H2O → CMP + 2 H+ + 1,2-didodecanoyl-sn-glycerol 3-phosphate | cytosol | 3.6.1.26 | ECP_4127 | -
Phosphatidate phosphatase (n-C12:0) | H2O + 1,2-didodecanoyl-sn-glycerol 3-phosphate → 1,2-Diacyl-sn-glycerol (didodecanoyl, n-C12:0) + Phosphate | cytosol | - | ECP_1331 | -
Diacylglycerol kinase (n-C12:0) | 1,2-Diacyl-sn-glycerol (didodecanoyl, n-C12:0) + ATP → ADP + H+ + 1,2-didodecanoyl-sn-glycerol 3-phosphate | cytosol | - | ECP_4260 | -
Phosphatidylglycerol synthase (n-C12:0) | CDP-1,2-didodecanoylglycerol + Glycerol 3-phosphate → CMP + H+ + Phosphatidylglycerophosphate (didodecanoyl, n-C12:0) | cytosol | 2.7.8.5 | ECP_1852 | -
Phosphatidylglycerol phosphate phosphatase (n-C14:0) | H2O + Phosphatidylglycerophosphate (didodecanoyl, n-C12:0) → Phosphatidylglycerol (didodecanoyl, n-C12:0) + Phosphate | cytosol | 3.1.3.27 | ECP_1331 or ECP_0477 | -
Lysophospholipase L2 (acyltransferase, 2-acyl-glycerophosphoglycerol, n-C12:0) | 2-Acyl-sn-glycero-3-phosphoglycerol (n-C12:0) + Phosphatidylglycerol (didodecanoyl, n-C12:0) → Acyl phosphatidylglycerol (n-C12:0) + Glycerophosphoglycerol | cytosol | - | ECP_4019 | -
Glycerophosphodiester phosphodiesterase (Glycerophosphoglycerol) | Glycerophosphoglycerol + H2O → Glycerol 3-phosphate + Glycerol + H+ | cytosol | 3.1.4.46 | ECP_3542 | -
Acyl-phosphate:glycerol-3-phosphate acyltransferase (C14:0) | Glycerol 3-phosphate + Tetradecanoyl-phosphate (n-C14:0) → 1-tetradecanoyl-sn-glycerol 3-phosphate + H+ + Phosphate | cytosol | - | ECP_3149 | -
1-tetradecanoyl-sn-glycerol 3-phosphate O-acyltransferase (n-C14:0) | 1-tetradecanoyl-sn-glycerol 3-phosphate + Myristoyl-ACP (n-C14:0ACP) → Acyl carrier protein + 1,2-ditetradecanoyl-sn-glycerol 3-phosphate | cytosol | 2.3.1.51 | ECP_3107 | -
CDP-diacylglycerol synthetase (n-C14:0) | CTP + H+ + 1,2-ditetradecanoyl-sn-glycerol 3-phosphate → CDP-1,2-ditetradecanoylglycerol + Diphosphate | cytosol | 2.7.7.41 | ECP_0183 | -
CDP-Diacylglycerol pyrophostatase (n-C14:0) | CDP-1,2-ditetradecanoylglycerol + H2O → CMP + 2 H+ + 1,2-ditetradecanoyl-sn-glycerol 3-phosphate | cytosol | 3.6.1.26 | ECP_4127 | -
Phosphatidate phosphatase (n-C14:0) | H2O + 1,2-ditetradecanoyl-sn-glycerol 3-phosphate → 1,2-Diacyl-sn-glycerol (ditetradecanoyl, n-C14:0) + Phosphate | cytosol | - | ECP_1331 | -
Diacylglycerol kinase (n-C14:0) | 1,2-Diacyl-sn-glycerol (ditetradecanoyl, n-C14:0) + ATP → ADP + H+ + 1,2-ditetradecanoyl-sn-glycerol 3-phosphate | cytosol | - | ECP_4260 | -
Phosphatidylglycerol synthase (n-C14:0) | CDP-1,2-ditetradecanoylglycerol + Glycerol 3-phosphate → CMP + H+ + Phosphatidylglycerophosphate (ditetradecanoyl, n-C14:0) | cytosol | - | ECP_1852 | -
Phosphatidylglycerol phosphate phosphatase (n-C14:0) | H2O + Phosphatidylglycerophosphate (ditetradecanoyl, n-C14:0) → Phosphatidylglycerol (ditetradecanoyl, n-C14:0) + Phosphate | cytosol | - | ECP_1331 or ECP_0477 | -
Lysophospholipase L2 (acyltransferase, 2-acyl-glycerophosphoethanolamine, n-C14:0) | 2-Acyl-sn-glycero-3-phosphoethanolamine (n-C14:0) + Phosphatidylglycerol (ditetradecanoyl, n-C14:0) → Acyl phosphatidylglycerol (n-C14:0) + Sn-Glycero-3-phosphoethanolamine | cytosol | - | ECP_4019 | -
Lysophospholipase L2 (acyltransferase, 2-acyl-glycerophosphoglycerol, n-C14:0) | 2-Acyl-sn-glycero-3-phosphoglycerol (n-C14:0) + Phosphatidylglycerol (ditetradecanoyl, n-C14:0) → Acyl phosphatidylglycerol (n-C14:0) + Glycerophosphoglycerol | cytosol | - | ECP_4019 | -
Phosphatidylserine syntase (n-C14:0) | CDP-1,2-ditetradecanoylglycerol + L-Serine → CMP + H+ + Phosphatidylserine (ditetradecanoyl, n-C14:0) | cytosol | - | ECP_2587 | -
Phosphatidylserine decarboxylase (n-C14:0) | H+ + Phosphatidylserine (ditetradecanoyl, n-C14:0) → CO2 + Phosphatidylethanolamine (ditetradecanoyl, n-C14:0) | cytosol | - | ECP_4404 | -
Acyl-phosphate:glycerol-3-phosphate acyltransferase (C14:1) | Glycerol 3-phosphate + Tetradecanoyl-phosphate (n-C14:1) → 1-tetradec-7-enoyl-sn-glycerol 3-phosphate + H+ + Phosphate | cytosol | - | ECP_3149 | -
1-tetradec-7-enoyl-sn-glycerol 3-phosphate O-acyltransferase (n-C14:1) | 1-tetradec-7-enoyl-sn-glycerol 3-phosphate + Cis-tetradec-7-enoyl-[acyl-carrier protein] (n-C14:1) → Acyl carrier protein + 1,2-ditetradec-7-enoyl-sn-glycerol 3-phosphate | cytosol | 2.3.1.51 | ECP_3107 | -
CDP-diacylglycerol synthetase (n-C14:1) | CTP + H+ + 1,2-ditetradec-7-enoyl-sn-glycerol 3-phosphate → CDP-1,2-ditetradec-7-enoylglycerol + Diphosphate | cytosol | 2.7.7.41 | ECP_0183 | -
CDP-Diacylglycerol pyrophostatase (n-C14:1) | CDP-1,2-ditetradec-7-enoylglycerol + H2O → CMP + 2 H+ + 1,2-ditetradec-7-enoyl-sn-glycerol 3-phosphate | cytosol | 3.6.1.26 | ECP_4127 | -
Phosphatidate phosphatase (n-C14:1) | H2O + 1,2-ditetradec-7-enoyl-sn-glycerol 3-phosphate → 1,2-Diacyl-sn-glycerol (ditetradec-7-enoyl, n-C14:1) + Phosphate | cytosol | - | ECP_1331 | -
Diacylglycerol kinase (n-C14:1) | 1,2-Diacyl-sn-glycerol (ditetradec-7-enoyl, n-C14:1) + ATP → ADP + H+ + 1,2-ditetradec-7-enoyl-sn-glycerol 3-phosphate | cytosol | - | ECP_4260 | -
Phosphatidylglycerol synthase (n-C14:1) | CDP-1,2-ditetradec-7-enoylglycerol + Glycerol 3-phosphate → CMP + H+ + Phosphatidylglycerophosphate (ditetradec-7-enoyl, n-C14:1) | cytosol | - | ECP_1852 | -
Phosphatidylglycerol phosphate phosphatase (n-C14:1) | H2O + Phosphatidylglycerophosphate (ditetradec-7-enoyl, n-C14:1) → Phosphatidylglycerol (ditetradec-7-enoyl, n-C14:1) + Phosphate | cytosol | - | ECP_1331 or ECP_0477 | -
Lysophospholipase L2 (acyltransferase, 2-acyl-glycerophosphoethanolamine, n-C14:1) | 2-Acyl-sn-glycero-3-phosphoethanolamine (n-C14:1) + Phosphatidylglycerol (ditetradec-7-enoyl, n-C14:1) → Acyl phosphatidylglycerol (n-C14:1) + Sn-Glycero-3-phosphoethanolamine | cytosol | - | ECP_4019 | -
Lysophospholipase L2 (acyltransferase, 2-acyl-glycerophosphoglycerol, n-C14:1) | 2-Acyl-sn-glycero-3-phosphoglycerol (n-C14:1) + Phosphatidylglycerol (ditetradec-7-enoyl, n-C14:1) → Acyl phosphatidylglycerol (n-C14:1) + Glycerophosphoglycerol | cytosol | - | ECP_4019 | -
Phosphatidylserine syntase (n-C14:1) | CDP-1,2-ditetradec-7-enoylglycerol + L-Serine → CMP + H+ + Phosphatidylserine (ditetradec-7-enoyl, n-C14:1) | cytosol | - | ECP_2587 | -
Phosphatidylserine decarboxylase (n-C14:1) | H+ + Phosphatidylserine (ditetradec-7-enoyl, n-C14:1) → CO2 + Phosphatidylethanolamine (ditetradec-7-enoyl, n-C14:1) | cytosol | - | ECP_4404 | -
Acyl-phosphate:glycerol-3-phosphate acyltransferase (C16:0) | Glycerol 3-phosphate + Hexadecanoyl-phosphate (n-C16:0) → 1-hexadecanoyl-sn-glycerol 3-phosphate + H+ + Phosphate | cytosol | - | ECP_3149 | -
1-hexadecanoyl-sn-glycerol 3-phosphate O-acyltransferase (n-C16:0) | 1-hexadecanoyl-sn-glycerol 3-phosphate + Palmitoyl-ACP (n-C16:0ACP) → Acyl carrier protein + 1,2-dihexadecanoyl-sn-glycerol 3-phosphate | cytosol | 2.3.1.51 | ECP_3107 | -
CDP-diacylglycerol synthetase (n-C16:0) | CTP + H+ + 1,2-dihexadecanoyl-sn-glycerol 3-phosphate → CDP-1,2-dihexadecanoylglycerol + Diphosphate | cytosol | 2.7.7.41 | ECP_0183 | -
CDP-Diacylglycerol pyrophostatase (n-C16:0) | CDP-1,2-dihexadecanoylglycerol + H2O → CMP + 2 H+ + 1,2-dihexadecanoyl-sn-glycerol 3-phosphate | cytosol | 3.6.1.26 | ECP_4127 | -
Phosphatidate phosphatase (n-C16:0) | H2O + 1,2-dihexadecanoyl-sn-glycerol 3-phosphate → 1,2-Diacyl-sn-glycerol (dihexadecanoyl, n-C16:0) + Phosphate | cytosol | 3.1.3.4 | ECP_1331 | -
Diacylglycerol kinase (n-C16:0) | 1,2-Diacyl-sn-glycerol (dihexadecanoyl, n-C16:0) + ATP → ADP + H+ + 1,2-dihexadecanoyl-sn-glycerol 3-phosphate | cytosol | 2.7.1.107 | ECP_4260 | -
Phosphatidylglycerol synthase (n-C16:0) | CDP-1,2-dihexadecanoylglycerol + Glycerol 3-phosphate → CMP + H+ + Phosphatidylglycerophosphate (dihexadecanoyl, n-C16:0) | cytosol | 2.7.8.5 | ECP_1852 | -
Phosphatidylglycerol phosphate phosphatase (n-C16:0) | H2O + Phosphatidylglycerophosphate (dihexadecanoyl, n-C16:0) → Phosphatidylglycerol (dihexadecanoyl, n-C16:0) + Phosphate | cytosol | 3.1.3.27 | ECP_0477 or ECP_1331 | -
Lysophospholipase L2 (acyltransferase, 2-acyl-glycerophosphoethanolamine, n-C16:0) | 2-Acyl-sn-glycero-3-phosphoethanolamine (n-C16:0) + Phosphatidylglycerol (dihexadecanoyl, n-C16:0) → Acyl phosphatidylglycerol (n-C16:0) + Sn-Glycero-3-phosphoethanolamine | cytosol | - | ECP_4019 | -
Lysophospholipase L2 (acyltransferase, 2-acyl-glycerophosphoglycerol, n-C16:0) | 2-Acyl-sn-glycero-3-phosphoglycerol (n-C16:0) + Phosphatidylglycerol (dihexadecanoyl, n-C16:0) → Acyl phosphatidylglycerol (n-C16:0) + Glycerophosphoglycerol | cytosol | - | ECP_4019 | -
Phosphatidylserine syntase (n-C16:0) | CDP-1,2-dihexadecanoylglycerol + L-Serine → CMP + H+ + Phosphatidylserine (dihexadecanoyl, n-C16:0) | cytosol | 2.7.8.8 | ECP_2587 | -
Phosphatidylserine decarboxylase (n-C16:0) | H+ + Phosphatidylserine (dihexadecanoyl, n-C16:0) → CO2 + Phosphatidylethanolamine (dihexadecanoyl, n-C16:0) | cytosol | 4.1.1.65 | ECP_4404 | -
Acyl-phosphate:glycerol-3-phosphate acyltransferase (C16:1) | Glycerol 3-phosphate + Hexadecanoyl-phosphate (n-C16:1) → 1-hexadec-9-enoyl-sn-glycerol 3-phosphate + H+ + Phosphate | cytosol | - | ECP_3149 | -
1-hexadec-7-enoyl-sn-glycerol 3-phosphate O-acyltransferase (n-C16:1) | 1-hexadec-9-enoyl-sn-glycerol 3-phosphate + Cis-hexadec-9-enoyl-[acyl-carrier protein] (n-C16:1) → Acyl carrier protein + 1,2-dihexadec-9-enoyl-sn-glycerol 3-phosphate | cytosol | 2.3.1.51 | ECP_3107 | -
CDP-diacylglycerol synthetase (n-C16:1) | CTP + H+ + 1,2-dihexadec-9-enoyl-sn-glycerol 3-phosphate → CDP-1,2-dihexadec-9-enoylglycerol + Diphosphate | cytosol | 2.7.7.41 | ECP_0183 | -
CDP-Diacylglycerol pyrophostatase (n-C16:1) | CDP-1,2-dihexadec-9-enoylglycerol + H2O → CMP + 2 H+ + 1,2-dihexadec-9-enoyl-sn-glycerol 3-phosphate | cytosol | 3.6.1.26 | ECP_4127 | -
Phosphatidate phosphatase (n-C16:1) | H2O + 1,2-dihexadec-9-enoyl-sn-glycerol 3-phosphate → 1,2-Diacyl-sn-glycerol (dihexadec-9-enoyl, n-C16:1) + Phosphate | cytosol | - | ECP_1331 | -
Diacylglycerol kinase (n-C16:1) | 1,2-Diacyl-sn-glycerol (dihexadec-9-enoyl, n-C16:1) + ATP → ADP + H+ + 1,2-dihexadec-9-enoyl-sn-glycerol 3-phosphate | cytosol | - | ECP_4260 | -
Phosphatidylglycerol synthase (n-C16:1) | CDP-1,2-dihexadec-9-enoylglycerol + Glycerol 3-phosphate → CMP + H+ + Phosphatidylglycerophosphate (dihexadec-9-enoyl, n-C16:1) | cytosol | 2.7.8.5 | ECP_1852 | -
Phosphatidylglycerol phosphate phosphatase (n-C16:1) | H2O + Phosphatidylglycerophosphate (dihexadec-9-enoyl, n-C16:1) → Phosphatidylglycerol (dihexadec-9-enoyl, n-C16:1) + Phosphate | cytosol | 3.1.3.27 | ECP_1331 or ECP_0477 | -
Cyclopropane fatty acid synthase (Phosphatidylglycerol, n-C16:0) | 2 S-Adenosyl-L-methionine + Phosphatidylglycerol (dihexadec-9-enoyl, n-C16:1) → 2 S-Adenosyl-L-homocysteine + Cyclopropane phosphatidylglycerol (dihexadec-9,10-cyclo-anoyl, n-C16:0 cyclo) + 2 H+ | cytosol | 2.1.1.79 | ECP_1608 | -
Lysophospholipase L2 (acyltransferase, 2-acyl-glycerophosphoethanolamine, n-C16:1) | 2-Acyl-sn-glycero-3-phosphoethanolamine (n-C16:1) + Phosphatidylglycerol (dihexadec-9-enoyl, n-C16:1) → Acyl phosphatidylglycerol (n-C16:1) + Sn-Glycero-3-phosphoethanolamine | cytosol | - | ECP_4019 | -
Lysophospholipase L2 (acyltransferase, 2-acyl-glycerophosphoglycerol, n-C16:1) | 2-Acyl-sn-glycero-3-phosphoglycerol (n-C16:1) + Phosphatidylglycerol (dihexadec-9-enoyl, n-C16:1) → Acyl phosphatidylglycerol (n-C16:1) + Glycerophosphoglycerol | cytosol | - | ECP_4019 | -
Phosphatidylserine syntase (n-C16:1) | CDP-1,2-dihexadec-9-enoylglycerol + L-Serine → CMP + H+ + Phosphatidylserine (dihexadec-9-enoyl, n-C16:1) | cytosol | 2.7.8.8 | ECP_2587 | -
Phosphatidylserine decarboxylase (n-C16:1) | H+ + Phosphatidylserine (dihexadec-9-enoyl, n-C16:1) → CO2 + Phosphatidylethanolamine (dihexadec-9enoyl, n-C16:1) | cytosol | 4.1.1.65 | ECP_4404 | -
Cyclopropane fatty acid synthase (Phosphatidylethanolamine, n-C16:0) | 2 S-Adenosyl-L-methionine + Phosphatidylethanolamine (dihexadec-9enoyl, n-C16:1) → 2 S-Adenosyl-L-homocysteine + Cyclopropane phosphatidylethanolamine (dihexadec-9,10-cyclo-anoyl, n-C16:0 cyclo) + 2 H+ | cytosol | 2.1.1.79 | ECP_1608 | -
Acyl-phosphate:glycerol-3-phosphate acyltransferase (C18:0) | Glycerol 3-phosphate + Octadecanoyl-phosphate (n-C18:0) → 1-octadecanoyl-sn-glycerol 3-phosphate + H+ + Phosphate | cytosol | - | ECP_3149 | -
1-octadecanoyl-sn-glycerol 3-phosphate O-acyltransferase (n-C18:0) | 1-octadecanoyl-sn-glycerol 3-phosphate + Octadecanoyl-ACP (n-C18:0ACP) → Acyl carrier protein + 1,2-dioctadecanoyl-sn-glycerol 3-phosphate | cytosol | 2.3.1.51 | ECP_3107 | -
CDP-diacylglycerol synthetase (n-C18:0) | CTP + H+ + 1,2-dioctadecanoyl-sn-glycerol 3-phosphate → CDP-1,2-dioctadecanoylglycerol + Diphosphate | cytosol | 2.7.7.41 | ECP_0183 | -
CDP-Diacylglycerol pyrophostatase (n-C18:0) | CDP-1,2-dioctadecanoylglycerol + H2O → CMP + 2 H+ + 1,2-dioctadecanoyl-sn-glycerol 3-phosphate | cytosol | 3.6.1.26 | ECP_4127 | -
Phosphatidate phosphatase (n-C18:0) | H2O + 1,2-dioctadecanoyl-sn-glycerol 3-phosphate → 1,2-Diacyl-sn-glycerol (dioctadecanoyl, n-C18:0) + Phosphate | cytosol | - | ECP_1331 | -
Diacylglycerol kinase (n-C18:0) | 1,2-Diacyl-sn-glycerol (dioctadecanoyl, n-C18:0) + ATP → ADP + H+ + 1,2-dioctadecanoyl-sn-glycerol 3-phosphate | cytosol | - | ECP_4260 | -
Phosphatidylglycerol synthase (n-C18:0) | CDP-1,2-dioctadecanoylglycerol + Glycerol 3-phosphate → CMP + H+ + Phosphatidylglycerophosphate (dioctadecanoyl, n-C18:0) | cytosol | 2.7.8.5 | ECP_1852 | -
Phosphatidylglycerol phosphate phosphatase (n-C18:0) | H2O + Phosphatidylglycerophosphate (dioctadecanoyl, n-C18:0) → Phosphatidylglycerol (dioctadecanoyl, n-C18:0) + Phosphate | cytosol | 3.1.3.27 | ECP_0477 or ECP_1331 | -
Lysophospholipase L2 (acyltransferase, 2-acyl-glycerophosphoethanolamine, n-C18:0) | 2-Acyl-sn-glycero-3-phosphoethanolamine (n-C18:0) + Phosphatidylglycerol (dioctadecanoyl, n-C18:0) → Acyl phosphatidylglycerol (n-C18:0) + Sn-Glycero-3-phosphoethanolamine | cytosol | - | ECP_4019 | -
Lysophospholipase L2 (acyltransferase, 2-acyl-glycerophosphoglycerol, n-C18:0) | 2-Acyl-sn-glycero-3-phosphoglycerol (n-C18:0) + Phosphatidylglycerol (dioctadecanoyl, n-C18:0) → Acyl phosphatidylglycerol (n-C18:0) + Glycerophosphoglycerol | cytosol | - | ECP_4019 | -
Phosphatidylserine syntase (n-C18:0) | CDP-1,2-dioctadecanoylglycerol + L-Serine → CMP + H+ + Phosphatidylserine (dioctadecanoyl, n-C18:0) | cytosol | 2.7.8.8 | ECP_2587 | -
Phosphatidylserine decarboxylase (n-C18:0) | H+ + Phosphatidylserine (dioctadecanoyl, n-C18:0) → CO2 + Phosphatidylethanolamine (dioctadecanoyl, n-C18:0) | cytosol | 4.1.1.65 | ECP_4404 | -
Glycerol-3-phosphate acyltransferase (C16:0) | Glycerol 3-phosphate + Palmitoyl-ACP (n-C16:0ACP) → 1-hexadecanoyl-sn-glycerol 3-phosphate + Acyl carrier protein | cytosol | 2.3.1.15 | ECP_1086 and plsB | -
Glycerol-3-phosphate acyltransferase (C16:1) | Glycerol 3-phosphate + Cis-hexadec-9-enoyl-[acyl-carrier protein] (n-C16:1) → 1-hexadec-9-enoyl-sn-glycerol 3-phosphate + Acyl carrier protein | cytosol | 2.3.1.15 | ECP_1086 and plsB | -
Glycerol-3-phosphate acyltransferase (C18:0) | Glycerol 3-phosphate + Octadecanoyl-ACP (n-C18:0ACP) → 1-octadecanoyl-sn-glycerol 3-phosphate + Acyl carrier protein | cytosol | 2.3.1.15 | ECP_1086 and plsB | -
Glycerol-3-phosphate acyltransferase (C18:1) | Glycerol 3-phosphate + Cis-octadec-11-enoyl-[acyl-carrier protein] (n-C18:1) → 1-octadec-11-enoyl-sn-glycerol 3-phosphate + Acyl carrier protein | cytosol | 2.3.1.15 | ECP_1086 and plsB | -
Glycerol-3-phosphate acyltransferase (C12:0) | Dodecanoyl-ACP (n-C12:0ACP) + Glycerol 3-phosphate → 1-dodecanoyl-sn-glycerol 3-phosphate + Acyl carrier protein | cytosol | 2.3.1.15 | ECP_1086 and plsB | -
Glycerol-3-phosphate acyltransferase (C14:0) | Glycerol 3-phosphate + Myristoyl-ACP (n-C14:0ACP) → 1-tetradecanoyl-sn-glycerol 3-phosphate + Acyl carrier protein | cytosol | 2.3.1.15 | ECP_1086 and plsB | -
Glycerol-3-phosphate acyltransferase (C14:1) | Glycerol 3-phosphate + Cis-tetradec-7-enoyl-[acyl-carrier protein] (n-C14:1) → 1-tetradec-7-enoyl-sn-glycerol 3-phosphate + Acyl carrier protein | cytosol | 2.3.1.15 | ECP_1086 and plsB | -
Lysophospholipase L2 (acyltransferase, 2-acyl-glycerophosphoethanolamine, n-C12:0) | 2-Acyl-sn-glycero-3-phosphoethanolamine (n-C12:0) + Phosphatidylglycerol (didodecanoyl, n-C12:0) → Acyl phosphatidylglycerol (n-C12:0) + Sn-Glycero-3-phosphoethanolamine | cytosol | - | ECP_4019 | -
Phosphatidylserine syntase (n-C12:0) | CDP-1,2-didodecanoylglycerol + L-Serine → CMP + H+ + Phosphatidylserine (didodecanoyl, n-C12:0) | cytosol | 2.7.8.8 | ECP_2587 | -
Phosphatidylserine decarboxylase (n-C12:0) | H+ + Phosphatidylserine (didodecanoyl, n-C12:0) → CO2 + Phosphatidylethanolamine (didodecanoyl, n-C12:0) | cytosol | 4.1.1.65 | ECP_4404 | -
Lysophospholipase L2 (acyltransferase, 2-acyl-glycerophosphoglycerol, n-C18:1) | 2-Acyl-sn-glycero-3-phosphoglycerol (n-C18:1) + Phosphatidylglycerol (dioctadec-11-enoyl, n-C18:1) → Acyl phosphatidylglycerol (n-C18:1) + Glycerophosphoglycerol | cytosol | - | ECP_4019 | -
Phosphatidylserine syntase (n-C18:1) | CDP-1,2-dioctadec-11-enoylglycerol + L-Serine → CMP + H+ + Phosphatidylserine (dioctadec-11-enoyl, n-C18:1) | cytosol | 2.7.8.8 | ECP_2587 | -
Phosphatidylserine decarboxylase (n-C18:1) | H+ + Phosphatidylserine (dioctadec-11-enoyl, n-C18:1) → CO2 + Phosphatidylethanolamine (dioctadec-11-enoyl, n-C18:1) | cytosol | 4.1.1.65 | ECP_4404 | -
Cyclopropane fatty acid synthase (Phosphatidylethanolamine, n-C18:0) | 2 S-Adenosyl-L-methionine + Phosphatidylethanolamine (dioctadec-11-enoyl, n-C18:1) → 2 S-Adenosyl-L-homocysteine + Cyclopropane phosphatidylethanolamine (dioctadec-11,12-cyclo-anoyl, n-C18:0 cyclo) + 2 H+ | cytosol | 2.1.1.79 | ECP_1608 | -
Acylphosphatase (C18:1) | H2O + Octadecanoyl-phosphate (n-C18:1) → 2 H+ + Octadecenoate (n-C18:1) + Phosphate | cytosol | - | ECP_0974 | -
2-acyl-glycerophospho-ethanolamine acyltransferase (n-C18:1) | 2-Acyl-sn-glycero-3-phosphoethanolamine (n-C18:1) + ATP + Octadecenoate (n-C18:1) → AMP + Phosphatidylethanolamine (dioctadec-11-enoyl, n-C18:1) + Diphosphate | cytosol | - | ECP_2849 | -
2-acyl-glycerophospho-glycerol acyltransferase (n-C18:1) | 2-Acyl-sn-glycero-3-phosphoglycerol (n-C18:1) + ATP + Octadecenoate (n-C18:1) → AMP + Phosphatidylglycerol (dioctadec-11-enoyl, n-C18:1) + Diphosphate | cytosol | - | ECP_2849 | -
Acyl-(acyl carrier protein):phosphate acyltransferase (C12:0) | Dodecanoyl-ACP (n-C12:0ACP) + H+ + Phosphate → Acyl carrier protein + Dodecanoly-phosphate (n-C12:0) | cytosol | - | ECP_1086 and ECP_1082 | -
Acylphosphatase (C12:0) | Dodecanoly-phosphate (n-C12:0) + H2O → Dodecanoate (n-C12:0) + 2 H+ + Phosphate | cytosol | - | ECP_0974 | -
2-acyl-glycerophospho-ethanolamine acyltransferase (n-C12:0) | 2-Acyl-sn-glycero-3-phosphoethanolamine (n-C12:0) + ATP + Dodecanoate (n-C12:0) → AMP + Phosphatidylethanolamine (didodecanoyl, n-C12:0) + Diphosphate | cytosol | - | ECP_2849 | -
2-acyl-glycerophospho-glycerol acyltransferase (n-C12:0) | 2-Acyl-sn-glycero-3-phosphoglycerol (n-C12:0) + ATP + Dodecanoate (n-C12:0) → AMP + Phosphatidylglycerol (didodecanoyl, n-C12:0) + Diphosphate | cytosol | - | ECP_2849 | -
Acyl-(acyl carrier protein):phosphate acyltransferase (C14:0) | H+ + Myristoyl-ACP (n-C14:0ACP) + Phosphate → Acyl carrier protein + Tetradecanoyl-phosphate (n-C14:0) | cytosol | - | ECP_1086 and ECP_1082 | -
Acylphosphatase (C14:0) | H2O + Tetradecanoyl-phosphate (n-C14:0) → 2 H+ + Phosphate + Tetradecanoate (n-C14:0) | cytosol | - | ECP_0974 | -
2-acyl-glycerophospho-ethanolamine acyltransferase (n-C14:0) | 2-Acyl-sn-glycero-3-phosphoethanolamine (n-C14:0) + ATP + Tetradecanoate (n-C14:0) → AMP + Phosphatidylethanolamine (ditetradecanoyl, n-C14:0) + Diphosphate | cytosol | - | ECP_2849 | -
2-acyl-glycerophospho-glycerol acyltransferase (n-C14:0) | 2-Acyl-sn-glycero-3-phosphoglycerol (n-C14:0) + ATP + Tetradecanoate (n-C14:0) → AMP + Phosphatidylglycerol (ditetradecanoyl, n-C14:0) + Diphosphate | cytosol | - | ECP_2849 | -
Acyl-(acyl carrier protein):phosphate acyltransferase (C14:1) | H+ + Phosphate + Cis-tetradec-7-enoyl-[acyl-carrier protein] (n-C14:1) → Acyl carrier protein + Tetradecanoyl-phosphate (n-C14:1) | cytosol | - | ECP_1086 and ECP_1082 | -
Acylphosphatase (C14:1) | H2O + Tetradecanoyl-phosphate (n-C14:1) → 2 H+ + Phosphate + Tetradecenoate (n-C14:1) | cytosol | - | ECP_0974 | -
2-acyl-glycerophospho-ethanolamine acyltransferase (n-C14:1) | 2-Acyl-sn-glycero-3-phosphoethanolamine (n-C14:1) + ATP + Tetradecenoate (n-C14:1) → AMP + Phosphatidylethanolamine (ditetradec-7-enoyl, n-C14:1) + Diphosphate | cytosol | - | ECP_2849 | -
2-acyl-glycerophospho-glycerol acyltransferase (n-C14:1) | 2-Acyl-sn-glycero-3-phosphoglycerol (n-C14:1) + ATP + Tetradecenoate (n-C14:1) → AMP + Phosphatidylglycerol (ditetradec-7-enoyl, n-C14:1) + Diphosphate | cytosol | - | ECP_2849 | -
Acyl-(acyl carrier protein):phosphate acyltransferase (C16:0) | H+ + Palmitoyl-ACP (n-C16:0ACP) + Phosphate → Acyl carrier protein + Hexadecanoyl-phosphate (n-C16:0) | cytosol | - | ECP_1086 and ECP_1082 | -
Acylphosphatase (C16:0) | H2O + Hexadecanoyl-phosphate (n-C16:0) → 2 H+ + Hexadecanoate (n-C16:0) + Phosphate | cytosol | - | ECP_0974 | -
2-acyl-glycerophospho-ethanolamine acyltransferase (n-C16:0) | 2-Acyl-sn-glycero-3-phosphoethanolamine (n-C16:0) + ATP + Hexadecanoate (n-C16:0) → AMP + Phosphatidylethanolamine (dihexadecanoyl, n-C16:0) + Diphosphate | cytosol | 2.3.1.40 | ECP_2849 | -
2-acyl-glycerophospho-glycerol acyltransferase (n-C16:0) | 2-Acyl-sn-glycero-3-phosphoglycerol (n-C16:0) + ATP + Hexadecanoate (n-C16:0) → AMP + Phosphatidylglycerol (dihexadecanoyl, n-C16:0) + Diphosphate | cytosol | - | ECP_2849 | -
Acyl-(acyl carrier protein):phosphate acyltransferase (C16:1) | H+ + Cis-hexadec-9-enoyl-[acyl-carrier protein] (n-C16:1) + Phosphate → Acyl carrier protein + Hexadecanoyl-phosphate (n-C16:1) | cytosol | - | ECP_1086 and ECP_1082 | -
Acylphosphatase (C16:1) | H2O + Hexadecanoyl-phosphate (n-C16:1) → 2 H+ + Hexadecenoate (n-C16:1) + Phosphate | cytosol | - | ECP_0974 | -
2-acyl-glycerophospho-ethanolamine acyltransferase (n-C16:1) | 2-Acyl-sn-glycero-3-phosphoethanolamine (n-C16:1) + ATP + Hexadecenoate (n-C16:1) → AMP + Phosphatidylethanolamine (dihexadec-9enoyl, n-C16:1) + Diphosphate | cytosol | - | ECP_2849 | -
2-acyl-glycerophospho-glycerol acyltransferase (n-C16:1) | 2-Acyl-sn-glycero-3-phosphoglycerol (n-C16:1) + ATP + Hexadecenoate (n-C16:1) → AMP + Phosphatidylglycerol (dihexadec-9-enoyl, n-C16:1) + Diphosphate | cytosol | - | ECP_2849 | -
Acyl-(acyl carrier protein):phosphate acyltransferase (C18:0) | H+ + Octadecanoyl-ACP (n-C18:0ACP) + Phosphate → Acyl carrier protein + Octadecanoyl-phosphate (n-C18:0) | cytosol | - | ECP_1086 and ECP_1082 | -
Acylphosphatase (C18:0) | H2O + Octadecanoyl-phosphate (n-C18:0) → 2 H+ + Octadecanoate (n-C18:0) + Phosphate | cytosol | - | ECP_0974 | -
2-acyl-glycerophospho-ethanolamine acyltransferase (n-C18:0) | 2-Acyl-sn-glycero-3-phosphoethanolamine (n-C18:0) + ATP + Octadecanoate (n-C18:0) → AMP + Phosphatidylethanolamine (dioctadecanoyl, n-C18:0) + Diphosphate | cytosol | 2.3.1.40 | ECP_2849 | -